N-acetyl-L-aspartate(2-) (Homo sapiens): relations recorded in HumanCyc
The pairs below are inferred automatically from reactions and complexes. Any citations are for those, not for the pair itself.

N-acetyl-L-aspartate(2-) is used to produce Ac-Asp-Glu(3-); L-aspartate(1-) [PMID 8252036]; acetate [PMID 8252036].
N-acetyl-L-aspartate(2-) reacts with L-glutamate(1-).